Fibric Acids
organism not stated, Comparative Toxicogenomics Database, MeSH D058607

Fibric Acids results in increased expression of:
- APOA1, APOA2, LPL (PMID 11123853)

Fibric Acids results in increased activity of protein:
- LIPC (PMID 9515185)
- LPL (PMID 2045526)
- PPARA (PMID 11123853)

Fibric Acids binds to protein:
- ALB (PMID 9515185)
- PPARA (PMID 12163127)

Fibric Acids results in decreased expression of:
- APOC3 (PMID 11123853)

Fibric Acids results in increased activity of protein alternative form:
- PPARA (PMID 10680050)

Interactions in context:
- [[Fibric Acids results in increased expression of APOA1] co-treated with [Fibric Acids results in increased expression of APOA2]] results in increased abundance of Cholesterol, HDL (PMID 11123853)
- [Fibric Acids binds to and results in increased activity of PPARA protein] which results in increased activity of APOA5 protein (PMID 16511610)
- [Fibric Acids binds to and results in increased activity of PPARA protein] which results in decreased expression of APOC3 (PMID 16511610)
- [[Fibric Acids results in increased expression of LPL] co-treated with [Fibric Acids results in decreased expression of APOC3]] results in decreased abundance of Triglycerides (PMID 11123853)
- CYP3A4 protein results in increased metabolism of Fibric Acids (PMID 9515185)
- [Fibric Acids binds to and results in increased activity of PPARA protein] which results in increased activity of LPL protein (PMID 16511610)
- Fibric Acids binds to and results in increased activity of PPARA protein (PMID 15824748, 16511610)
- Fibric Acids inhibits the reaction [[Cisplatin results in decreased activity of PPARA protein] which results in decreased oxidation of Fatty Acids] (PMID 16316343)
- Fibric Acids promotes the reaction [Hydroxymethylglutaryl-CoA Reductase Inhibitors results in increased activity of PPARA protein] (PMID 17658632)
- Hydroxymethylglutaryl-CoA Reductase Inhibitors promotes the reaction [Fibric Acids results in increased activity of PPARA protein] (PMID 17658632)
